Coformycin
Cricetulus griseus, Comparative Toxicogenomics Database, MeSH D003070

Interactions in context:
- AMPD2 protein results in decreased susceptibility to Coformycin (PMID 8569793)
